Papaveretum (BAN)
KEGG drug D07435
Also called: Omnopon (TN)

## Properties
* Component: Morphine hydrochloride, Papaverine hydrochloride, Codeine hydrochloride

## Efficacy
* Analgesic, Sedative

## Interactions
* DDI search

## Class
* Analgesic
* DG01984  Opioid analgesics

## Classification
* Anatomical Therapeutic Chemical (ATC) classification > N NERVOUS SYSTEM > N02 ANALGESICS > N02A OPIOIDS > N02AA Natural opium alkaloids > N02AA10 Papaveretum
* Drug groups > Analgesic > DG01984  Opioid analgesics

## Comment
* A mixture of 253 parts of Morphine hydrochloride, 23 parts of Papaverine hydrochlorodie and 20 parts of Codeine hydrochloride.
* ATC code: N02AA10

## Cross-references
* CAS: 8002-76-4
* PubChem: 51091767
